Organism: Chlamydia muridarum (strain MoPn / Nigg)

Member: UDP-2,3-diacylglucosamine pyrophosphatase LpxG, gene lpxG (TC_0746), UniProt Q9PJT2, EC 3.6.1.-
  UDP-2,3-diacyl-alpha-D-glucosamine + H2O = 2,3-diacyl-alpha-D-glucosaminyl 1-phosphate + UMP + 2 H(+) [RHEA:53328]
  Cofactors: Mn(2+)
  Location: Cell inner membrane; Single-pass membrane protein; Cytoplasmic side
  Function: Hydrolyzes the pyrophosphate bond of UDP-2,3-diacylglucosamine to form 2,3-diacylglucosamine 1-phosphate (lipid X) and UMP by catalyzing the attack of water at the alpha-P atom. Involved in the biosynthesis of lipid A, a phosphorylated glycolipid that anchors the lipooligosaccharide (LOS) to the outer membrane of the cell.
  Evidence for the pathway: by similarity

Sub-pathway: lipid IV(A) from (3R)-3-hydroxytetradecanoyl-[acyl-carrier-protein] and UDP-N-acetyl-alpha-D-glucosamine
Step 1 of 6: Acyl-[acyl-carrier-protein]--UDP-N-acetylglucosamine O-acyltransferase, gene lpxA (TC_0818), UniProt Q9PJL1, EC 2.3.1.129
  a (3R)-hydroxyacyl-[ACP] + UDP-N-acetyl-alpha-D-glucosamine = a UDP-3-O-[(3R)-3-hydroxyacyl]-N-acetyl-alpha-D-glucosamine + holo-[ACP] [RHEA:67812]
  Location: Cytoplasm
  Function: Involved in the biosynthesis of lipid A, a phosphorylated glycolipid that anchors the lipopolysaccharide to the outer membrane of the cell.
  Evidence for the pathway: by sequence model
Step 2 of 6: UDP-3-O-acyl-N-acetylglucosamine deacetylase, gene lpxC (TC_0820), UniProt Q9PJK9, EC 3.5.1.108
  a UDP-3-O-[(3R)-3-hydroxyacyl]-N-acetyl-alpha-D-glucosamine + H2O = a UDP-3-O-[(3R)-3-hydroxyacyl]-alpha-D-glucosamine + acetate [RHEA:67816]
  Cofactors: Zn(2+)
  Function: Catalyzes the hydrolysis of UDP-3-O-myristoyl-N-acetylglucosamine to form UDP-3-O-myristoylglucosamine and acetate, the committed step in lipid A biosynthesis.
  Evidence for the pathway: by sequence model
Step 6 of 6: Tetraacyldisaccharide 4'-kinase, gene lpxK (TC_0682), UniProt Q9PJZ4, EC 2.7.1.130
  a lipid A disaccharide + ATP = a lipid IVA + ADP + H(+) [RHEA:67840]
  Evidence for the pathway: by sequence model

Pathway: lipid IV(A) biosynthesis (glycolipid biosynthesis) in Chlamydia muridarum (strain MoPn / Nigg).
